MNXR129395: (S)-malate dehydrogenase (NAD(+), oxaloacetate-forming)

Reaction: (S)-malate (MNXM1107192) + 3-Acetylnicotinamide-NAD (MNXM166119) = 3-Acetylnicotinamide-NADH (MNXM166120) + oxaloacetate (MNXM46)
Not balanced or not checked.
Compounds:
- (S)-malate (MNXM1107192; chebi:15589), C4H4O5, charge -2, SMILES O=C([O-])C[C@H](O)C(=O)[O-]
- 3-Acetylnicotinamide-NAD (MNXM166119; sabiorkM:24878)
- 3-Acetylnicotinamide-NADH (MNXM166120; sabiorkM:24801)
- oxaloacetate (MNXM46; chebi:16452), C4H2O5, charge -2, SMILES O=C([O-])CC(=O)C(=O)[O-]
EC numbers: 1.1.1.37 ((S)-malate dehydrogenase (NAD(+), oxaloacetate-forming))

The same reaction in each source database:
- SABIO-RK 10051: L-Malate + 3-Acetylnicotinamide-NAD+ = H+ + Oxaloacetate + 3-Acetylnicotinamide-NADH
